KIF26A (kinesin family member 26A)
Signalling relations curated in SPIKE. Organism: Homo sapiens.

- Interacts with: GRB2 (IP) [PMID 19914172]; MAPK10 (Y2H) [PMID 20936779]